Ortholog: 3-hydroxybenzoate 4-monooxygenase
KEGG ortholog K19065
Symbol: mobA
EC: 1.14.13.23

## Reactions catalysed
- 3-Hydroxybenzoate + Oxygen + NADPH + H+ <=> 3,4-Dihydroxybenzoate + NADP+ + H2O (R01628)

## Pathways
- Benzoate degradation (map00362)
- Polycyclic aromatic hydrocarbon degradation (map00624)
- Degradation of aromatic compounds (map01220)

## Functional classification
- Enzymes > 1. Oxidoreductases > 1.14  Acting on paired donors, with incorporation or reduction of molecular oxygen > 1.14.13  With NADH or NADPH as one donor, and incorporation of one atom of oxygen into the other donor > 1.14.13.23  3-hydroxybenzoate 4-monooxygenase

## Cross-references
- COG: COG0654
- GO: 0018668

## References
- Chang HK and Zylstra GJ. Examination and expansion of the substrate range of m-hydroxybenzoate hydroxylase. Biochem Biophys Res Commun 371:149-53 (2008) doi:10.1016/j.bbrc.2008.04.032
